ANAPC15: pathway-derived functional interactions
Reactome functional interaction network. Organism: Homo sapiens.

- ANAPC15 acts on [catalysis, inhibition, same complex, shared input] CDK2.
- ANAPC15 acts on [catalysis, same complex, shared input] RPS27A, UBA52, UBB, UBC.
- ANAPC15 acts on [catalysis] CDC6, CDT1, GMNN.
- ANAPC15 acts on and is acted on by [catalysis, same complex, shared input] ANAPC1, ANAPC10, ANAPC11, ANAPC16, ANAPC2, ANAPC4, ANAPC5, ANAPC7, BUB1B, BUB3, CDC16, CDC20, CDC23, CDC26, CDC27, CDK1, MAD2L1, UBE2C, UBE2D1, UBE2E1, UBE2S.
- ANAPC15 acts on and is inhibited (-) by [activation, inhibition, same complex, shared input] EHMT1, EHMT2.
- ANAPC15 acts on and is inhibited (-) by [activation, inhibition] VENTX.
- ANAPC15 is acted on by [catalysis, same complex, shared input] CCNB1, PLK1.
- ANAPC15 is acted on by [catalysis] ADRM1, PSMA1, PSMA2, PSMA3, PSMA4, PSMA5, PSMA6, PSMA7, PSMB1, PSMB2, PSMB3, PSMB4, PSMB5, PSMB6, PSMB7, PSMC1, PSMC2, PSMC3, PSMC4, PSMC5, PSMC6, PSMD1, PSMD11, PSMD12, PSMD13, PSMD14, PSMD2, PSMD3, PSMD6, PSMD7, PSMD8, SEM1.
- ANAPC15 is functionally linked, without direction, to [same complex, shared input] AURKA, AURKB, FZR1, NEK2, PTTG1, RB1, SKP2.
- ANAPC15 is functionally linked, without direction, to [same reaction] CEBPB, NFKB1, RELA.
- ANAPC15 is inhibited by (-) [inhibition] CDKN1A, CDKN1B.